Organism: Homo sapiens

Regulation collected from pathway and interaction resources:
1. Signalling regulators without a cited paper, each inhibits [this gene product]: HDAC1, MBD3, MTA3 [Wang]
2. RUNX2 (Runt-related transcription factor 2) induces transcription of [this gene product] [SIGNOR, TRRUST, DoRothEA confidence D; PMID 22641097]
3. hsa-miR-29b targets the mRNA of [this gene product] [miRTarBase; PMID 22402125]

Intercellular roles and location: intracellular

Target: SNAI3
Identifier: Q3KNW1
Protein name: Zinc finger protein SNAI3